Metabolism of the Genus Guyparkeria Revealed by Pangenome Analysis
Metabolism of the Genus Guyparkeria Revealed by Pangenome Analysis. Maggie C. Y. Lau Vetter, et al. Microorganisms. 2022 Apr;10(4):724. PMC9032823, F7

Schematic cell model for the genus Guyparkeria, with an emphasis on the carbon metabolism, sulfur oxidation, and salt tolerance. Abbreviation of metabolites (black font): RuBP, ribulose-1,5-bisphosphate; 3-PGA, 3-phosphoglycerate; G-3-P, glyceraldehyde 3-phosphate (also known as 3-phosphoglyceraldehyde); R-5-P, ribulose-5-phosphate; PEP, phosphoenolpyruvate; OAA, oxaloacetate; 2-OG, oxoglutarate; G-6-P, glucose-6-phosphate; Q-8, ubiquinone 8. Abbreviation of genes/enzymes (blue font): CA, carbonic anhydrase; RuBisCO, ribulose-bisphosphate carboxylase; PGK, phosphoglycerate kinase; GAPHD, glyceraldehyde-3-phosphate dehydrogenase; TPI, triose-phosphate isomerase; ALD/FBA, fructose-bisphosphate aldolase; FBP, fructose-bisphosphatase; TKT, transketolase; RPE, ribulose-phosphate 3-epimerase; PRK, phosphoribulokinase; PGM, 2,3-bisphosphoglycerate-independent phosphoglycerate mutase; ENO, enolase; PK, pyruvate kinase; PDH, pyruvate dehydrogenase; CS, citrate synthase; ACO, aconitate hyratase; IDH, isocitrate dehydrogenase; ACS, acetyl-CoA synthase; ACK, acetate kinase; PTA, phosphate acetyltransferase; SOX, SOX pathway for thiosulfate oxidation; FCC, flavocytochrome c-type sulfide dehydrogenase; SQR, sulfide:quinone oxidoreductase; ECT, ectoine synthesis enzymes; DOE, ectoine degradation enzymes; ABC fam., ABC transporter; BCCT fam., BCCT transporter; UBI, ubiquinone 8 synthesis enzymes.

Text mining of the figure suggests these Homo sapiens genes: RPE, TKT, ECT
